DNA polymerase III subunit gamma/tau
KEGG ortholog K02343
Symbol: dnaX
EC: 2.7.7.7

[Pathways]
  DNA replication (map03030)
  Mismatch repair (map03430)
  Homologous recombination (map03440)

[Functional classification]
  KEGG Orthology (KO) > Brite Hierarchies > Protein families: genetic information processing > DNA replication proteins
  KEGG Orthology (KO) > Brite Hierarchies > Protein families: genetic information processing > DNA repair and recombination proteins
  Enzymes > 2. Transferases > 2.7  Transferring phosphorus-containing groups > 2.7.7  Nucleotidyltransferases > 2.7.7.7  DNA-directed DNA polymerase
  DNA replication proteins > Prokaryotic type > DNA Replication Elongation Factors > Elongation factors (bacterial) > DNA polymerase III holoenzyme
  DNA repair and recombination proteins > Prokaryotic type > SSBR (single strand breaks repair) > MMR (mismatch excision repair) > DNA polymerase III holoenzyme

[Genes in model organisms]
  Escherichia coli K-12 MG1655: dnaX
  Bacillus subtilis subsp. subtilis 168: dnaX
  Mycobacterium tuberculosis H37Rv: dnaZX
  Pseudomonas aeruginosa PAO1: dnaX
  Synechocystis sp. PCC 6803: dnaX

[Cross-references]
  COG: COG2812
  GO: 0003887

[References]
  Anderson SG et al. Temporal correlation of DNA binding, ATP hydrolysis, and clamp release in the clamp loading reaction catalyzed by the Escherichia coli gamma complex. Biochemistry 48:8516-27 (2009) doi:10.1021/bi900912a
